# Axonemal_Dynein
Type: protein family
Organism: Homo sapiens
Identifier: SIGNOR-PF66
Members: DNAL4, DNAH14, DNAL1, AXDND1, DNAI4, DNAI7, DNAH12, DNAH10, DNAI3, DNAH3, DNAH5, DNAH7, DNAH11, DNAH8, DNAH6, DNAI2, DNAH9, DNAH2, DNAH1, DNAH17, DNAI1

Curated causal relations that act on it:
- CFAP53 (Cilia- and flagella-associated protein 53) up-regulates the activity of Axonemal_Dynein (protein family) by binding.
  Evidence (PMID 33347437; Mus musculus, embryo): CFAP53 associates with axonemal microtubules of tracheal cilia and interacts with dynein proteins and the docking complex (DC)
- ODAD4 (Outer dynein arm-docking complex subunit 4) up-regulates the activity of Axonemal_Dynein (protein family) by binding.
  Evidence (PMID 33347437; Mus musculus, embryo): CFAP53 likely facilitates the transport of TTC25 and the dyneins into cilia. CFAP53 at the centriolar satellites may form a complex with TTC25 and ODAs, including DNAH5 and DNAH11, and regulate their trafficking into the cilium (Fig 10B). It also interacts with ODA proteins including dynein heavy chains such as DNAH11 and possibly DNAH5/9. CFAP53 likely facilitates the transport of TTC25 and the dyneins into cilia.
- FOXJ1 (Forkhead box protein J1) increases the expression of Axonemal_Dynein (protein family) by transcriptional regulation.
  Evidence (PMID 23822649; Homo sapiens, basal cell): FOXJ1 expression in basal cells induced the expression of a panel of cilia-associated genes, including centrin 2 (CETN2); dynein, axonemal, heavy chain 11 (DNAH11); dynein, axonemal, intermediate chain 1 (DNAI1); dynein, axonemal, light intermediate chain 1 (DNALI1); EF-hand domain, C-terminal, containing 1 (EFHC1); sperm associated antigen 6 (SPAG6); tektin 1 (TEKT1), TEKT2 and tubulin, alpha 1a (TUBA1A; Figure 3C and Additional file 2: Table S1).